# Probable low affinity copper uptake protein 2 (gene SLC31A2, UniProt O15432, HMDBP08241, locus 9q31-q32); also called Copper transporter 2, Solute carrier family 31 member 2, hCTR2

Organism: Homo sapiens
Type: transporter
Location: Membrane; Multi-pass membrane protein (Probable)
General function: Involved in copper ion transmembrane transporter activity
Specific function: Involved in low-affinity copper uptake (Potential)
Domains: Ctr (PF04145)

## Associated metabolites
Copper; Cisplatin (PMID 19509135); Carboplatin (PMID 19509135)

## Gene Ontology
Component: cell part; membrane part; intrinsic to membrane; integral to membrane
Function: cation transmembrane transporter activity; ion transmembrane transporter activity; substrate-specific transmembrane transporter activity; transmembrane transporter activity; inorganic cation transmembrane transporter activity; di-, tri-valent inorganic cation transmembrane transporter activity; copper ion transmembrane transporter activity; transporter activity
Process: copper ion transport; transition metal ion transport; metal ion transport; cation transport; ion transport; transport; establishment of localization

## References
PMID 15489334, PMID 9207117